Compound: Chimaphylin
KEGG compound C10310
Also called: Chimaphilin

## Properties
  Formula: C12H10O2
  Exact mass: 186.0681
  Mol weight: 186.21

## Cross-references
  CAS: 482-70-2
  PubChem: 12496
  ChEBI: 3595
  KNApSAcK: C00002802
  J-GLOBAL: J5.981A
